EC 3.4.21.68: t-Plasminogen activator (BRENDA) (part 1 of 8)
Reaction: Specific cleavage of Arg-/-Val bond in plasminogen to form plasmin
Class: Hydrolases > Acting on peptide bonds (peptidases) > Serine endopeptidases
Synonyms: More, Tissue plasminogen activator, Plasminogen activator, tissue-type, Tissue-type plasminogen activator, tPA, t-PA, EC 3.4.21.31, EC 3.4.99.26, Alteplase, BAT-PA, DSPA beta, DSPA gamma, Reteplase, t-plasminogen activator, tc-tPA, sc-tPA, tissue type plasminogen activator, tissue-type plasmiongen activator, plasminogen activator, two chain tPA, tctPA, single chain enzyme tPA, sctPA, recombinant tissue plasminogen activator, r-tPA, rtPA, human tissue-type plasminogen activator, IV tissue plasminogen activator, IV t-PA, desmoteplase, rt-PA, t-PA protein, tissue-plasminogen activator, PLAT

Protein in Homo sapiens: studied in [Loskutoff 1988, Saksela 1988, Verheijen 1988, Gerard 1989, Pennica 1983, Saksela 1985, Margossian 1993, Bos 1992, Kaneko 1992, Itagaki 1991, Liu 2006, Hurtado 2007, Susarla 2007, Thelwell 2007, Cacquevel 2007, Gunes 2008, Wilczak 2006, He 2007, Bu 2009, Suzuki 2009, Wiegler 2008, Lou 2009, Kardesler 2008, Hertzberg 2008, Adibhatla 2008]; studied in [Giannarelli 2008, Hu 2008, Heil 2008, Robb 2009, Hou 2009, Marder 2008, McBane 2010, Borisov 2009, Hu 2009, Iyer 2010, Majidzadeh-A 2010, Geng 2010, Kim 2010b, Su 2010, Longstaff 2011, Correa 2011, Sereda 2011, Ahmed 2011, Luo 2011, Nabiabad 2011, Masoumiasl 2010, Kim 2012]; construction of a one-chain recombinant tissue-type plasminogen activator analogue in which Arg275 is changed to Gly by site-directed mutagenesis [Petersen 1988]; Boehringer Mannheim [Liu 1993]; commercial preparation from Sigma Chemical [Lomas 1993]; Genentech [Sherman 1995, Madison 1995, Declerck 1992]; recombinant kringle 1 domain from tissue-type plasminogen activator expressed in Escherichia coli [DeSerrano 1992]; recombinant domain-deletion mutant BM 06.022 [Hu 1994]; PLAT (P00750) [Lamba 1996, Shim 2005, Rolland 2006, Diaz 2004, Komissarov 2004, Ohnishi 2004, Wu 2007, David 2010, Woernle 2009, Venkatraj 2012, Kazemali 2014, Mahboudi 2013, Ng 2012, Rahimpour 2013, Long 2015, Li 2019, Heid 2017, Gong 2015, Abdoli Nasab 2016, Nabiabad 2018]; recombinant protease and BM 06.022 proteins expressed in Escherichia coli [Hu 1996]; glycosylation variant of human tPA [Denman 1991]; recombinant protein, expressed in JMI-229 cell line of rat [Hofmann 1992]; human [Hua 1997, Butenas 1997, Chang 1997, Johnsen 1998, Grundy 2001, Bode 1997, Ke 1997, Renatus 1997, Coombs 1998, Sinniger 1999]; gene K2S [Nazari 2011]; gene t-PA [Kang 2011]
Natural substrates and products in Homo sapiens: plasminogen + H2O -> ? (participation in the destruction of the follicle wall) [Loskutoff 1988]; plasminogen + H2O -> ? (responsible for practically all vascular fibrinolysis through activation of plasminogen) [Saksela 1985]; plasminogen + H2O -> plasmin + ? (critical role in fibrinolysis) [Hua 1997]; plasminogen + H2O -> plasmin + ? [Butenas 1997, Chang 1997, Grundy 2001, Ke 1997, Renatus 1997, Sinniger 1999, Shim 2005, Rolland 2006, Diaz 2004, Komissarov 2004, Ohnishi 2004, Geng 2010, Nazari 2011, Longstaff 2011]; plasminogen + H2O -> plasmin + ? (single-chain tPA mediated activation) [Johnsen 1998]; plasminogen + H2O -> plasmin + ? (cleavage of the Arg561-Val562 bond of plasminogen, converting the zymogen into the active serine protease plasmin) [Bode 1997]; plasminogen + H2O -> plasminon + ? [Borisov 2009]; plasminogen + H2O -> plasmin + ? (product: plasmin is a potent broad-spectrum protease that cleaves fibrin and is able to degrade several components of the extracellular matrix by activating procollagenases and matrix metalloproteinases) [Woernle 2009]; the kringle domains 1 and 2 of tissue-type plasminogen activator, TK12, interact with endothelial vein cells via integrin and the kringle domain DGDA amino acid sequence, overview [Kim 2010b]; both plasminogen activation and fibrin lysis by tPA. Lysis of fibrin clots performed using confocal microscopy in conjunction with tPA-GFP added to clots formed of fibrin100 and fibrin5. The front of the fibrin clot moves faster in fibrin5 than in fibrin100. There are also morphologic differences that develop in the 2 fibrins as indicated by the pattern of fluorescence, which reflects tPA distribution. Specifically, it can be seen that a granular pattern develops in the fibrin5 lysis series in contrast to the homogeneous fluorescence pattern that is maintained in the fibrin100 series. Binding analysis of tPA to aggregates formed in fibrin5, using orange fluorescent fibrinogen converted to fluorescent fibrin100 and fibrin5 [Longstaff 2011]; plasminogen + H2O -> plasmin + ? (activation) [Kazemali 2014, Ng 2012, Kim 2012, Rahimpour 2013]; the enzyme converts plasminogen into plasmin [Long 2015]
Substrates and products in Homo sapiens: plasminogen + H2O -> plasmin + ? [Loskutoff 1988, Saksela 1988, Verheijen 1988, Petersen 1988, Pennica 1983, Margossian 1993, Liu 1993, Lomas 1993, Sherman 1995, DeSerrano 1992, Hu 1994, Bos 1992, Lamba 1996, Hu 1996, Declerck 1992, Kaneko 1992, Denman 1991, Itagaki 1991, Hofmann 1992, Hua 1997, Coombs 1998, Adibhatla 2008]; plasminogen + H2O -> plasmin + ? (Glu-plasminogen is the native form of human plasminogen) [Gerard 1989]; plasminogen + H2O -> plasmin + ? (cleavage of an Arg-Val bond near the carboxy-terminal end; product: Glu-plasmin consists of two polypeptides, MW 25000 and 65000, linked together by two disulfide bonds) [Saksela 1985]; plasminogen + H2O -> plasmin + ? (Glu-plasminogen is the native form of human plasminogen; product: Glu-plasmin consists of two polypeptides, MW 25000 and 65000, linked together by two disulfide bonds) [Saksela 1985]; Lys-Lys-Cys-Pro-Gly-Arg-Val-Val-Gly-Gly-Cys-Val-Ala-His + H2O -> ? [Madison 1995]; Lys-Lys-Ser-Pro-Gly-Arg-Val-Val-Gly-Gly-Ser-Val-Ala-His + H2O -> ? [Madison 1995]; cleaves linear and cyclic peptides containing its normal target sequence from plasminogen [Madison 1995]; plasminogen + H2O -> plasmin + ? (cleavage of Arg560-Val561) [Madison 1995]; Plasminogen-activator-inhibitor 1 + H2O -> ? (PAI-1 may occur in three interconvertible conformations: latent, inhibitor and substrate) [Declerck 1992]; Peptide S-2288 + H2O -> ? (chromogenic substrate) [Itagaki 1991]; (p-F)-FPRANSNH-C2H5 + H2O -> (p-F)-FPR + ANSNH-C2H5 [Butenas 1997]; Boc-(p-F)-FPRANSNH-C2H5 + H2O -> Boc-(p-F)-FPR + ANSNH-C2H5 [Butenas 1997]; Boc-D-FLRANSNH-C3H7 + H2O -> Boc-D-FLR + ANSNH-C3H7 [Butenas 1997]; Boc-D-FPRANSNH-C6H11 + H2O -> Boc-D-FPR + ANSNH-C6H11 [Butenas 1997]; Boc-D-FVRANSNH-C2H5 + H2O -> Boc-D-FVR + ANSNH-C2H5 [Butenas 1997]; Boc-D-LGRANSNH-C6H11 + H2O -> Boc-D-LGR + ANSNH-C6H11 [Butenas 1997]; Boc-D-LPRANSNH-C3H7 + H2O -> Boc-D-LPR + ANSNH-C3H7 [Butenas 1997]; Boc-D-LSRANSNH-C3H7 + H2O -> Boc-D-LSR + ANSNH-C3H7 [Butenas 1997]; Boc-D-VGRANSNH-C4H9 + H2O -> Boc-D-VGR + ANSNH-C4H9 [Butenas 1997]; Boc-D-VPRANSNH-C4H9 + H2O -> Boc-D-VPR + ANSNH-C4H9 [Butenas 1997]; Boc-L-FPRANSNH-C2H5 + H2O -> Boc-L-FPR + ANSNH-C2H5 [Butenas 1997]; Boc-L-VGRANSNH-C4H9 + H2O -> Boc-L-VGR + ANSNH-C4H9 [Butenas 1997]; D-FLRANSNH-C3H7 + H2O -> D-FLR + ANSNH-C3H7 [Butenas 1997]; D-FPR ANSNH-C6H11 + H2O -> D-FPR + ANSNH-C6H11 [Butenas 1997]; D-FPRANSN-(CH2)6 + H2O -> D-FPR + ANSN-(CH2)6 [Butenas 1997]; D-FPRANSN-C2H5 + H2O -> D-FPR + ANSN-C2H5 [Butenas 1997]
Substrates and products in Homo sapiens: D-FPRANSN-C2H5-C2H5 + H2O -> D-FPR + ANSN-C2H5-C2H5 [Butenas 1997]; D-FPRANSNH-c-C6H11 + H2O -> D-FPR + ANSNH-c-C6H11 [Butenas 1997]; D-FPRANSNH-C2H4OCH3 + H2O -> D-FPR + ANSNH-C2H4OCH3 [Butenas 1997]; D-FPRANSNH-C6H5CH2 + H2O -> D-FPR + ANSNH-C6H5CH2 [Butenas 1997]; D-FPRANSNH-CH2COOCH3 + H2O -> D-FPR + ANSNH-CH2COOCH3 [Butenas 1997]; D-FPRANSNH-i-C3H7 + H2O -> D-FPR + ANSNH-i-C3H7 [Butenas 1997]; D-FPRANSNH-n-C4H9 + H2O -> D-FPR + ANSNH-n-C4H9 [Butenas 1997]; D-FPRANSNH-n-C6H13 + H2O -> D-FPR + ANSN-H-n-C6H13 [Butenas 1997]; D-FPRANSNH-t-C4H9 + H2O -> D-FPR + ANSNH-t-C4H9 [Butenas 1997]; D-FVRANSNH-C2H5 + H2O -> D-FVR + ANSNH-C2H5 [Butenas 1997]; D-LGRANSNH-C6H11 + H2O -> D-LGR + ANSNH-C6H11 [Butenas 1997]; D-LPRANSNH-C3H7 + H2O -> D-LPR + ANSNH-C3H7 [Butenas 1997]; D-LSRANSNH-C3H7 + H2O -> D-LSR + ANSNH-C3H7 [Butenas 1997]; D-VGRANSNH-C4H9 + H2O -> D-VGR + ANSNH-C4H9 [Butenas 1997]; D-VPRANSNH-C4H9 + H2O -> D-VPR + ANSNH-C4H9 [Butenas 1997]; L-FPRANSN-C2H5 + H2O -> L-FPR + ANSN-C2H5 [Butenas 1997]; L-VGRANSNH-C4H9 + H2O -> L-VGR + ANSNH-C4H9 [Butenas 1997]; single-chain t-PA, sct-PA can be converted to two-chain forrm, tct-PA, by activation cleavage at the arg275-Ile276 peptide bond, no hydrolysis of Boc-L-FLRANSNH-C3H7, L-FLRANSNH-C3H7, Boc-D-VSRANSNH-(i-C3H7), D-VSRANSNH-(i-C3H7), BOC-D-VLRANSN-H4H9, D-VLRANSN-H4H9, Boc-D-PGRANSNH-(i-C3H7), D-PGRANSNH-(i-C3H), Boc-D-PPRANSNH-(i-C3H7), D-PPRANSNH-(i-C3H7), Boc-D-SPRANSNH-CH2C6H5, D-SPRANSNH-CH2C6H5, Boc-L-SPRANSNH-CH2C6H5, L-SPRANSNH-CH2C6H5, Boc-L-(Obz)SPRANSNH-CH2C6H5, L-(Obz)SPRANSNH-CH2C6H5, (Z)-L-(Boc)EGRANSNH-C3H7, (Z)-L-EGRANSNH-CH7, L-EGRANSNH-C3H7, (Z)-L-(Boc)EPRANSNH-C3H7, (Z)-L-EPR-ANSNH-C3H7, and L-EPRANSNH-C3H7 [Butenas 1997]; single-chain t-PA, sct-PA can be converted to two-chain forrm, tct-PA, by activation cleavage at the arg275-Ile276 peptide bond [Bode 1997]; Lys-plasminogen + H2O -> plasmin + ? [Ke 1997]; spectrozyme tPA + H2O -> ? [Ke 1997]; Asp-Gly-Arg-p-nitroanilide + H2O -> Asp-Gly-Arg + p-nitroaniline [Renatus 1997]; benzyloxycarbonyl-Asp(O-tert-butyl)-Gly-Arg-p-nitroanilide + H2O -> benzyloxycarbonyl-Asp(O-tert-butyl)-Gly-Arg + p-nitroaniline [Renatus 1997]; benzyloxycarbonyl-Asp-Gly-Arg-p-nitroanilide + H2O -> benzyloxycarbonyl-Asp-Gly-Arg + p-nitroaniline [Renatus 1997]; benzyloxycarbonyl-D-Arg-Gly-Arg-4-nitroanilide + H2O -> benzyloxycarbonyl-D-Arg-Gly-Arg + 4-nitroaniline [Renatus 1997]; benzyloxycarbonyl-D-Asp(O-tert-butyl)-Gly-Arg-p-nitroanilide + H2O -> benzyloxycarbonyl-D-Asp(O-tert-butyl)-Gly-Arg + p-nitroaniline [Renatus 1997]
Substrates and products in Homo sapiens: benzyloxycarbonyl-D-Glu(O-tert-butyl)-Gly-Arg-p-nitroanilide + H2O -> benzyloxycarbonyl-D-Glu-Gly-Arg + p-nitroaniline [Renatus 1997]; benzyloxycarbonyl-D-Glu-Gly-Arg-p-nitroanilide + H2O -> benzyloxycarbonyl-D-Glu-Gly-Arg + p-nitroaniline [Renatus 1997]; benzyloxycarbonyl-D-Phe-Gly-Arg-p-nitroanilide + H2O -> benzyloxycarbonyl-D-Phe-Gly-Arg + p-nitroaniline [Renatus 1997]; benzyloxycarbonyl-Glu(O-tert-butyl)-Gly-Arg-p-nitroanilide + H2O -> benzyloxycarbonyl-Glu(O-tert-butyl)-Gly-Arg + p-nitroaniline [Renatus 1997]; benzyloxycarbonyl-Glu-Gly-Arg-4-nitroanilide + H2O -> benzyloxycarbonyl-Glu-Gly-Arg + 4-nitroaniline [Renatus 1997]; benzyloxycarbonyl-pyroglutamic acid-Gly-Arg-p-nitroanilide + H2O -> benzyloxycarbonyl-pyroglutamic acid-Gly-Arg + p-nitroaniline [Renatus 1997]; benzyloxycarbonyl-Val-Gly-Arg-p-nitroanilide + H2O -> benzyloxycarbonyl-Val-Gly-Arg + p-nitroaniline [Renatus 1997]; cyclohexylglycyl-Gly-Arg-p-nitroanilide + H2O -> cyclohexylglycyl-Gly-Arg + p-nitroaniline [Renatus 1997]; D-Asp(O-tert-butyl)-Gly-Arg-4-nitroanilide + H2O -> D-Asp(O-tert-butyl)-Gly-Arg + 4-nitroaniline [Renatus 1997]; D-Asp-Gly-Arg-p-nitroanilide + H2O -> D-Asp-Gly-Arg + p-nitroaniline [Renatus 1997]; D-cyclohexylglycyl-Gly-Arg-p-nitroanilide + H2O -> D-cyclohexylglycyl-Gly-Arg + p-nitroaniline [Renatus 1997]; D-Glu-Gly-Arg-p-nitroanilide + H2O -> D-Glu-Gly-Arg + p-nitroaniline [Renatus 1997]; D-hexahydrotyrosyl-Gly-Arg-p-nitroanilide + H2O -> D-hexahydrotyrosyl-Gly-Arg + p-nitroaniline [Renatus 1997]; D-Lys-Gly-Arg-p-nitroanilide + H2O -> D-Lys-Gly-Arg + p-nitroaniline [Renatus 1997]; D-Phe-Gly-Arg-p-nitroanilide + H2O -> D-Phe-Gly-Arg + p-nitroaniline [Renatus 1997]; Glu-Gly-Arg-p-nitroanilide + H2O -> Glu-Gly-Arg + p-nitroaniline [Renatus 1997]; methyloxycarbonyl-D-cyclohexylalanyl-Gly-Arg-p-nitroanilide + H2O -> methyloxycarbonyl-D-cyclohexylglycyl-Gly-Arg + p-nitroaniline [Renatus 1997]; methyloxycarbonyl-D-cyclohexylglycyl-Gly-Arg-p-nitroanilide + H2O -> methyloxycarbonyl-D-cyclohexylglycyl-Gly-Arg + p-nitroaniline [Renatus 1997]; methyloxycarbonyl-D-hexahydrotyrosyl-Gly-Arg-p-nitroanilide + H2O -> methyloxycarbonyl-D-hexahydrotyrosyl-Gly-Arg + p-nitroaniline [Renatus 1997]; methyloxycarbonyl-D-Leu-Gly-Arg-p-nitroanilide + H2O -> methyloxycarbonyl-D-Leu-Gly-Arg + p-nitroaniline [Renatus 1997]; methyloxycarbonyl-D-Nle-Gly-Arg-p-nitroanilide + H2O -> methyloxycarbonyl-D-Nle-Gly-Arg + p-nitroaniline [Renatus 1997]; methyloxycarbonyl-D-Val-Gly-Arg-p-nitroanilide + H2O -> methyloxycarbonyl-D-Nle-Gly-Arg + p-nitroaniline [Renatus 1997]

References:
[Loskutoff 1988] Loskutoff, D.J.; Schleef, R.R. Plasminogen activators and their inhibitors (1988), Methods Enzymol., 163, 293-302.
[Saksela 1988] Saksela, O.; Rifkin, D.B. Cell-associated plasminogen activation: regulation and physiological functions (1988), Annu. Rev. Cell Biol., 4, 93-126.
[Verheijen 1988] Verheijen, J.H. Tissue-type plasminogen activator and fast-acting plasminogen activator inhibitor in plasma (1988), Methods Enzymol., 163, 302-309.
[Gerard 1989] Gerard, R.D.; Meidell, R.S. Regulation of tissue plasminogen activator expression (1989), Annu. Rev. Physiol., 51, 245-262.
[Petersen 1988] Petersen, L.C.; Johannessen, M.; Foster, D.; Kumar, A.; Mulvihill, E. The effect of polymerised fibrin on the catalytic activities of one-chain tissue-type plasminogen activator as revealed by an analogue resistant to plasmin cleavage (1988), Biochim. Biophys. Acta, 952, 245-254.
[Pennica 1983] Pennica, D.; Holmes, W.E.; Kohr, W.J.; Harkins, R.N.; Vehar, G.A.; Ward, C.A.; Bennett, W.F.; Yelverton, E.; Seeburg, P.H.; Heyneker, H.L.; Goeddel, D.V.; Collen, D. Cloning and expression of human tissue-type plasminogen activator cDNA in E. coli (1983), Nature, 301, 214-221.
[Saksela 1985] Saksela, O. Plasminogen activation and regulation of pericellular proteolysis (1985), Biochim. Biophys. Acta, 823, 35-65.
[Margossian 1993] Margossian, S.S.; Slayter, H.S.; Kaczmarek, E.; McDonagh, J. Physical characterization of recombinant tissue plasminogen activator (1993), Biochim. Biophys. Acta, 1163, 250-256.
[Liu 1993] Liu, J.N.; Gurewich, V. Substrate inhibition of fibrin-dependent plasminogen activation by tissue-type plasminogen activator (1993), J. Biol. Chem., 268, 12257-12259.
[Lomas 1993] Lomas, D.A.; Evans, D.L.; Upton, C.; McFadden, G.; Carrell, R.W. Inhibition of plasmin, urokinase, tissue plasminogen activator, and C1S by a myxoma virus serine proteinase inhibitor (1993), J. Biol. Chem., 268, 516-521.
[Sherman 1995] Sherman, P.M.; Lawrence, D.A.; Verhamme, I.M.; Paielli, D.; Shore, J.D.; Ginsburg, D. Identification of tissue-type plasminogen activator-specific plasminogen activator inhibitor-1 mutants. Evidence that second sites of interaction contribute to target specificity (1995), J. Biol. Chem., 270, 9301-9306.
[Madison 1995] Madison, E.L.; Coombs, G.S.; Corey, D.R. Substrate specificity of tissue type plasminogen activator. Characterization of the fibrin independent specificity of t-PA for plasminogen (1995), J. Biol. Chem., 270, 7558-7562.
[DeSerrano 1992] DeSerrano, V.S.; Menhart, N.; Castellino, F.J. Expression, purification, and characterization of the recombinant kringle 1 domain from tissue-type plasminogen activator (1992), Arch. Biochem. Biophys., 294, 282-290.
[Hu 1994] Hu, C.K.; Kohnert, U.; Wilhelm, O.; Fischer, S.; Llinas, M. Tissue-type plasminogen activator domain-deletion mutant BM 06.022: modular stability, inhibitor binding, and activation cleavage (1994), Biochemistry, 33, 11760-11766.
[Bos 1992] Bos, R.; Berger, L.; Nieuenhuizen, W. One-step purification of tissue-type plasminogen activator using affinity chromatography with a special monoclonal antibody under mild conditions (1992), Biochim. Biophys. Acta, 1117, 188-192.
[Lamba 1996] Lamba, D.; Bauer, M.; Huber, R.; Fischer, S.; Rudolph, R.; Kohnert, U.; Bode, W. The 2.3 A crystal structure of the catalytic domain of recombinant two-chain human tissue-type plasminogen activator (1996), J. Mol. Biol., 258, 117-135.
[Hu 1996] Hu, C.K.; Kohnert, U.; Sturzebecher, J.; Fischer, S.; Llinas, M. Complexation of the tissue plasminogen activator protease with benzamidine-type inhibitors: interference by the kringle 2 module (1996), Biochemistry, 35, 3270-3276.
[Declerck 1992] Declerck, P.J.; De Mol, M.; Vaughan, D.E.; Collen, D. Identification of a conformationally distinct form of plasminogen activator inhibitor-1, acting as a noninhibitory substrate for tissue-type plasminogen activator (1992), J. Biol. Chem., 267, 11693-11696.
[Kaneko 1992] Kaneko, M.; Sakata, Y.; Matsuda, M.; Mimuro, J. Interactions between the finger and kringle-2 domains of tissue-type plasminogen activator and plasminogen activator inhibitor-1 (1992), J. Biochem., 111, 244-248.
[Denman 1991] Denman, J.; Hayes, M.; O'Day, C.; Edmunds, T.; Bartlett, C.; Hirani, S.; Ebert, K.M.; Gordon, K.; McPherson, J.M. Transgenic expression of a variant of human tissue-type plasminogen activator in goat milk: purification and characterization of the recombinant enzyme (1991), Biotechnology (N.Y.), 9, 839-843.
[Itagaki 1991] Itagaki, Y.; Yasuda, H.; Morinaga, T.; Mitsuda, S.; Higashio, K. Purification and characterization of tissue plasminogen activator secreted by human embryonic lung diploid fibroblasts, IMR-90 cells [published erratum appears in Agric Biol Chem 1991 Jun;55(6):A10] (1991), Agric. Biol. Chem., 55, 1225-1232.
[Hofmann 1992] Hofmann, K.J.; Mayer, E.J.; Schultz, L.D.; Socher, S.H.; Reilley, C.F. Purification and characterization of recombinant rabbit plasminogen activator inhibitor-1 expressed in Saccharomyces cerevisiae (1992), Fibrinolysis, 6, 263-272.
[Hua 1997] Hua, Z.C. Renaturation and purification of recombinant tissue-type plasminogen activator expressed in E. coli (1997), Biochem. Mol. Biol. Int., 41, 815-820.
[Butenas 1997] Butenas, S.; Kalafatis, M.; Mann, K.G. Analysis of tissue plasminogen activator specificity using peptidyl fluorogenic substrates (1997), Biochemistry, 36, 2123-2131.
[Chang 1997] Chang, Y.; Zajicek, J.; Castellino, F.J. Role of tryptophan-63 of the kringle 2 domain of tissue-type plasminogen activator in its thermal stability, folding, and ligand binding properties (1997), Biochemistry, 36, 7652-7663.
[Johnsen 1998] Johnsen, L.B.; Ravn, P.; Berglund, L.; Petersen, T.E.; Rasmussen, L.K.; Heegaard, C.W.; Rasmussen, J.T.; Benfeldt, C.; Fedosov, S.N. A refined kinetic analysis of plasminogen activation by recombinant bovine tissue-type plasminogen activator indicates two interconvertible activator forms (1998), Biochemistry, 37, 12631-12639.
[Grundy 2001] Grundy, J.E.; Lavigne, N.; Hirama, T.; MacKenzie, C.R.; Pryzdial, E.L. Binding of plasminogen and tissue plasminogen activator to plasmin-modulated factor X and factor Xa (2001), Biochemistry, 40, 6293-6302.
[Bode 1997] Bode, W.; Renatus, M. Tissue-type plasminogen activator: variants and crystal/solution structures demarcate structural determinants of function (1997), Curr. Opin. Struct. Biol., 7, 865-872.
[Ke 1997] Ke, S.H.; Tachias, K.; Lamba, D.; Bode, W.; Madison, E.L. Identification of a hydrophobic exosite on tissue type plasminogen activator that modulates specificity for plasminogen (1997), J. Biol. Chem., 272, 1811-1816.
[Renatus 1997] Renatus, M.; Bode, W.; Huber, R.; Sturzebecher, J.; Prasa, D.; Fischer, S.; Kohnert, U.; Stubbs, M.T. Structural mapping of the active site specificity determinants of human tissue-type plasminogen activator. Implications for the design of low molecular weight substrates and inhibitors (1997), J. Biol. Chem., 272, 21713-21719.
[Coombs 1998] Coombs, G.S.; Bergstrom, R.C.; Madison, E.L.; Corey, D.R. Directing sequence-specific proteolysis to new targets. The influence of loop size and target sequence on selective proteolysis by tissue-type plasminogen activator and urokinase-type plasminogen activator (1998), J. Biol. Chem., 273, 4323-4328.
[Sinniger 1999] Sinniger, V.; Merton, R.E.; Fabregas, P.; Felez, J.; Longstaff, C. Regulation of tissue plasminogen activator activity by cells. Domains responsible for binding and mechanism of stimulation (1999), J. Biol. Chem., 274, 12414-12422.
[Shim 2005] Shim, B.S.; Kang, B.H.; Hong, Y.K.; Kim, H.K.; Lee, I.H.; Lee, S.Y.; Lee, Y.J.; Lee, S.K.; Joe, Y.A. The kringle domain of tissue-type plasminogen activator inhibits in vivo tumor growth (2005), Biochem. Biophys. Res. Commun., 327, 1155-1162.
[Rolland 2006] Rolland, Y.; Demeule, M.; Beliveau, R. Melanotransferrin stimulates t-PA-dependent activation of plasminogen in endothelial cells leading to cell detachment (2006), Biochim. Biophys. Acta, 1763, 393-401.
[Diaz 2004] Diaz, V.M.; Hurtado, M.; Thomson, T.M.; Reventos, J.; Paciucci, R. Specific interaction of tissue-type plasminogen activator (t-PA) with annexin II on the membrane of pancreatic cancer cells activates plasminogen and promotes invasion in vitro (2004), Gut, 53, 993-1000.
[Komissarov 2004] Komissarov, A.A.; Declerck, P.J.; Shore, J.D. Protonation State of a Single Histidine Residue Contributes Significantly to the Kinetics of the Reaction of Plasminogen Activator Inhibitor-1 with Tissue-type Plasminogen Activator (2004), J. Biol. Chem., 279, 23007-23013.
[Ohnishi 2004] Ohnishi, J.; Yokota, J.; Rajapakse, R.G.S.C.; Ohnishi, E.; Kudo, T.; Wada, S.i.; Takahashi, T. Activity of an enzyme converting single-chain tissue-type plasminogen activator to the two-chain form in preovulatory human follicular fluid (2004), Mol. Reprod. Dev., 67, 178-185.
[Wu 2007] Wu, F.; Yu, J.; Li, R. Novel biomimetic affinity ligands for human tissue plasminogen activator (2007), Biochem. Biophys. Res. Commun., 355, 673-678.
[Liu 2006] Liu, H.; Zhou, X.; Zhang, Y. A comparative investigation on different refolding strategies of recombinant human tissue-type plasminogen activator derivative (2006), Biotechnol. Lett., 28, 457-463.
[Hurtado 2007] Hurtado, M.; Lozano, J.J.; Castellanos, E.; Lopez-Fernandez, L.A.; Harshman, K.; Martinez-A, C.; Ortiz, A.R.; Thomson, T.M.; Paciucci, R. Activation of the epidermal growth factor signalling pathway by tissue plasminogen activator in pancreas cancer cells (2007), Gut, 56, 1266-1274.
[Susarla 2007] Susarla, R.; Watkinson, J.C.; Eggo, M.C. Regulation of plasminogen activators in human thyroid follicular cells and their relationship to differentiated function (2007), J. Cell. Physiol., 212, 643-654.
[Thelwell 2007] Thelwell, C.; Longstaff, C. The regulation by fibrinogen and fibrin of tissue plasminogen activator kinetics and inhibition by plasminogen activator inhibitor 1 (2007), J. Thromb. Haemost., 5, 804-811.
[Cacquevel 2007] Cacquevel, M.; Launay, S.; Castel, H.; Benchenane, K.; Cheenne, S.; Buee, L.; Moons, L.; Delacourte, A.; Carmeliet, P.; Vivien, D. Ageing and amyloid-beta peptide deposition contribute to an impaired brain tissue plasminogen activator activity by different mechanisms (2007), Neurobiol. Dis., 27, 164-173.
[Gunes 2008] Gunes, A.M.; Bostan, O.M.; Baytan, B.; Semizel, E. Treatment of infective endocarditis with recombinant tissue plasminogen activator (2008), Pediatr. Blood Cancer, 50, 132-134.
[Wilczak 2006] Wilczak, N.; Elting, J.W.; Chesik, D.; Kema, I.P.; De Keyser, J. Intravenous tissue plasminogen activator in patients with stroke increases the bioavailability of insulin-like growth factor-1 (2006), Stroke, 37, 2368-2371.
[He 2007] He, S.; Zhu, K.; Skeppholm, M.; Vedin, J.; Svensson, J.; Egberg, N.; Blombaeck, M.; Wallen, H. A global assay of haemostasis which uses recombinant tissue factor and tissue-type plasminogen activator to measure the rate of fibrin formation and fibrin degradation in plasma (2007), Thromb. Haemost., 98, 871-882.
[Bu 2009] Bu, C.; Gao, L.; Xie, W.; Zhang, J.; He, Y.; Cai, G.; McCrae, K.R. beta2-glycoprotein i is a cofactor for tissue plasminogen activator-mediated plasminogen activation (2009), Arthritis Rheum., 60, 559-568.
[Suzuki 2009] Suzuki, Y.; Mogami, H.; Ihara, H.; Urano, T. Unique secretory dynamics of tissue plasminogen activator and its modulation by plasminogen activator inhibitor-1 in vascular endothelial cells (2009), Blood, 113, 470-478.
[Wiegler 2008] Wiegler, K.; Bonny, C.; Coquoz, D.; Hirt, L. The JNK inhibitor XG-102 protects from ischemic damage with delayed intravenous administration also in the presence of recombinant tissue plasminogen activator (2008), Cerebrovasc. Dis., 26, 360-366.
[Lou 2009] Lou, M.; Selim, M. Does body weight influence the response to intravenous tissue plasminogen activator in stroke patients? (2009), Cerebrovasc. Dis., 27, 84-90.
[Kardesler 2008] Kardesler, L.; Buduneli, N.; Biyikoglu, B.; Cetinkalp, S.; Kuetuekcueler, N. Gingival crevicular fluid PGE2, IL-1beta, t-PA, PAI-2 levels in type 2 diabetes and relationship with periodontal disease (2008), Clin. Biochem., 41, 863-868.
[Hertzberg 2008] Hertzberg, V.; Ingall, T.; O'Fallon, W.; Asplund, K.; Goldfrank, L.; Louis, T.; Christianson, T. Methods and processes for the reanalysis of the NINDS tissue plasminogen activator for acute ischemic stroke treatment trial (2008), Clin. Trials, 5, 308-315.
[Adibhatla 2008] Adibhatla, R.M.; Hatcher, J.F. Tissue plasminogen activator (tPA) and matrix metalloproteinases in the pathogenesis of stroke: therapeutic strategies (2008), CNS Neurol. Disord. Drug Targets, 7, 243-253.
[Giannarelli 2008] Giannarelli, C.; Virdis, A.; De Negri, F.; Duranti, E.; Magagna, A.; Ghiadoni, L.; Salvetti, A.; Taddei, S. Tissue-type plasminogen activator release in healthy subjects and hypertensive patients: relationship with beta-adrenergic receptors and the nitric oxide pathway (2008), Hypertension, 52, 314-321.
[Hu 2008] Hu, K.; Lin, L.; Tan, X.; Yang, J.; Bu, G.; Mars, W.M.; Liu, Y. tPA protects renal interstitial fibroblasts and myofibroblasts from apoptosis (2008), J. Am. Soc. Nephrol., 19, 503-514.
[Heil 2008] Heil, J.W.; Malinowski, L.; Rinderknecht, A.; Broderick, J.P.; Franz, D. Use of intravenous tissue plasminogen activator in a 16-year-old patient with basilar occlusion (2008), J. Child Neurol., 23, 1049-1053.
[Robb 2009] Robb, A.O.; Mills, N.L.; Din, J.N.; Cameron, S.; Ludlam, C.A.; Newby, D.E.; Denison, F.C. Acute endothelial tissue plasminogen activator release in pregnancy (2009), J. Thromb. Haemost., 7, 138-142.
[Hou 2009] Hou, S.J.; Yen, F.C.; Tsai, S.J. Is dysfunction of the tissue plasminogen activator (tPA)-plasmin pathway a link between major depression and cardiovascular disease? (2009), Med. Hypotheses, 72, 166-168.
[Marder 2008] Marder, V.J. Pre-clinical studies of plasmin: superior benefit-to-risk ratio of plasmin compared to tissue plasminogen activator (2008), Thromb. Res., 122 Suppl 3, S9-S15.
[McBane 2010] McBane, R.D.; Hardison, R.M.; Sobel, B.E.; Sobel, B.E. Comparison of plasminogen activator inhibitor-1, tissue type plasminogen activator antigen, fibrinogen, and D-dimer levels in various age decades in patients with type 2 diabetes mellitus and stable coronary artery disease (from the BARI 2D trial) (2010), Am. J. Cardiol., 105, 17-24.
[Borisov 2009] Borisov, O.V.; Field, M.; Ling, V.T.; Harris, R.J. Characterization of oligosaccharides in recombinant tissue plasminogen activator produced in Chinese hamster ovary cells: two decades of analytical technology development (2009), Anal. Chem., 81, 9744-9754.
[Hu 2009] Hu, X.Y.; Ma, Y.H.; Wang, C.; Yang, Y.H. Effects of simvastatin on cigarette smoke extract induced tissue-type plasminogen activator and plasminogen activator inhibitor-1 expression in human umbilical vein endothelial cells (2009), Chin. Med. Sci., 122, 2380-2385.
[David 2010] David, H.N.; Haelewyn, B.; Risso, J.J.; Colloch, N.; Abraini, J.H. Xenon is an inhibitor of tissue-plasminogen activator: adverse and beneficial effects in a rat model of thromboembolic stroke (2010), J. Cereb. Blood Flow Metab., 30, 718-728.
[Woernle 2009] Woernle, M.; Roeder, M.; Sauter, M.; Merkle, M.; Ribeiro, A. Effect of dsRNA on mesangial cell synthesis of plasminogen activator inhibitor type 1 and tissue plasminogen activator (2009), Nephron Exp. Nephrol., 113, 57-65.
[Iyer 2010] Iyer, A.M.; Zurolo, E.; Boer, K.; Baayen, J.C.; Giangaspero, F.; Arcella, A.; Di Gennaro, G.C.; Esposito, V.; Spliet, W.G.; van Rijen, P.C.; Troost, D.; Gorter, J.A.; Aronica, E. Tissue plasminogen activator and urokinase plasminogen activator in human epileptogenic pathologies (2010), Neuroscience, 167, 929-945.
[Majidzadeh-A 2010] Majidzadeh-A, K.; Khalaj, V.; Fatemeh, D.; Mahdi, H.; Farzaneh, B.; Ahmad, A.; Mahboudi, F. Cloning and expression of functional full-length human tissue plasminogen activator in Pichia pastoris (2010), Appl. Biochem. Biotechnol., 162, 2037-2048.
[Geng 2010] Geng, Y.; Wang, S.; Qi, Q. Expression of active recombinant human tissue-type plasminogen activator by using in vivo polyhydroxybutyrate granule display (2010), Appl. Environ. Microbiol., 76, 7226-7230.
[Kim 2010b] Kim, H.; Joe, Y. DGDA, a local sequence of the kringle 2 domain, is a functional motif of the tissue-type plasminogen activators antiangiogenic kringle domain (2010), Biochem. Biophys. Res. Commun., 391, 166-169.
[Su 2010] Su, L.; Xu, X.; Zhao, H.; Gu, Q.; Zou, H. In vitro and in vivo antiangiogenic activity of a novel deca-peptide derived from human tissue-type plasminogen activator kringle 2 (2010), Biochem. Biophys. Res. Commun., 396, 1012-1017.
[Nazari 2011] Nazari, R.; Davoudi, N. Cloning and expression of truncated form of tissue plasminogen activator in Leishmania tarentolae (2011), Biotechnol. Lett., 33, 503-508.
[Longstaff 2011] Longstaff, C.; Thelwell, C.; Williams, S.C.; Silva, M.M.; Szabo, L.; Kolev, K. The interplay between tissue plasminogen activator domains and fibrin structures in the regulation of fibrinolysis: kinetic and microscopic studies (2011), Blood, 117, 661-668.
[Correa 2011] Correa, F.; Gauberti, M.; Parcq, J.; Macrez, R.; Hommet, Y.; Obiang, P.; Hernangomez, M.; Montagne, A.; Liot, G.; Guaza, C.; Maubert, E.; Ali, C.; Vivien, D.; Docagne, F. Tissue plasminogen activator prevents white matter damage following stroke (2011), J. Exp. Med., 208, 1229-1242.
[Sereda 2011] Sereda, M.J.; Bradding, P.; Vial, C. Adenosine potentiates human lung mast cell tissue plasminogen activator activity (2011), J. Immunol., 186, 1209-1217.
[Ahmed 2011] Ahmed, W.; Malik, M.; Saeed, I.; Khan, A.A.; Sadeque, A.; Kaleem, U.; Ahmed, N.; Ajmal, M.; Azam, M.; Qamar, R. Role of tissue plasminogen activator and plasminogen activator inhibitor polymorphism in myocardial infarction (2011), Mol. Biol. Rep., 38, 2541-2548.
[Luo 2011] Luo, X.G.; Tian, W.J.; Ni, M.; Jing, X.L.; Lv, L.H.; Wang, N.; Jiang, Y.; Zhang, T.C. Soluble expression of active recombinant human tissue plasminogen activator derivative (K2S) in Escherichia coli (2011), Pharm. Biol., 49, 653-657.
[Kang 2011] Kang, S.; Ajjappala, H.; Seo, H.; Sim, J.; Yoon, S.; Koo, B.; Kim, Y.; Lee, S.; Hahn, B. Expression of the human tissue-plasminogen activator in hairy roots of oriental melon (Cucumis melo) (2011), Plant Mol. Biol. Rep., 29, 919-926.
[Nabiabad 2011] Nabiabad, H.S.; Yaghoobi, M.M.; Javaran, M.J.; Hosseinkhani, S. Expression analysis and purification of human recombinant tissue type plasminogen activator (rt-PA) from transgenic tobacco plants (2011), Prep. Biochem. Biotechnol., 41, 175-186.
[Masoumiasl 2010] Masoumiasl, A.; Jalali-Javaran, M.; Mahboudi, F.; Alizadeh, H. Cloning and expression of tissue plasminogen activator (t-pa) gene in tobacco plants (2010), Sci. Res. Essays, 5, 917-922.
[Venkatraj 2012] Venkatraj, M.; Messagie, J.; Joossens, J.; Lambeir, A.M.; Haemers, A.; Van der Veken, P.; Augustyns, K. Synthesis and evaluation of non-basic inhibitors of urokinase-type plasminogen activator (uPA) (2012), Bioorg. Med. Chem., 20, 1557-1568.
[Kazemali 2014] Kazemali, M.; Majidzadeh-A, K.; Sardari, S.; Saadatirad, A.H.; Khalaj, V.; Zarei, N.; Barkhordari, F.; Adeli, A.; Mahboudi, F. Design of a novel chimeric tissue plasminogen activator with favorable Vampire bat plasminogen activator properties (2014), Enzyme Microb. Technol., 67, 82-86.
[Mahboudi 2013] Mahboudi, F.; Barkhordari, F.; Godarzi, R.M.; Enayati, S.; Davami, F. A fed-batch based cultivation mode in Escherichia coli results in improved specific activity of a novel chimeric-truncated form of tissue plasminogen activator (2013), J. Appl. Microbiol., 114, 364-372.
[Ng 2012] Ng, K.S.; Leung, H.W.; Wong, P.T.; Low, C.M. Cleavage of the NR2B subunit amino terminus of N-methyl-D-aspartate (NMDA) receptor by tissue plasminogen activator: identification of the cleavage site and characterization of ifenprodil and glycine affinities on truncated NMDA receptor (2012), J. Biol. Chem., 287, 25520-25529.
[Kim 2012] Kim, S.; Sim, J.; Ajjappala, H.; Kim, Y.; Hahn, B. Expression and large-scale production of the biochemically active human tissue-plasminogen activator in hairy roots of Oriental melon (Cucumis melo) (2012), J. Biosci. Bioeng., 113, 106-111.
[Rahimpour 2013] Rahimpour, A.; Vaziri, B.; Moazzami, R.; Nematollahi, L.; Barkhordari, F.; Kokabee, L.; Adeli, A.; Mahboudi, F. Engineering the cellular protein secretory pathway for enhancement of recombinant tissue plasminogen activator expression in Chinese hamster ovary cells: effects of CERT and XBP1s genes (2013), J. Microbiol. Biotechnol., 23, 1116-1122.
[Long 2015] Long, X.; Gou, Y.; Luo, M.; Zhang, S.; Zhang, H.; Bai, L.; Wu, S.; He, Q.; Chen, K.; Huang, A.; Zhou, J.; Wang, D. Soluble expression, purification, and characterization of active recombinant human tissue plasminogen activator by auto-induction in E. coli (2015), BMC Biotechnol., 15, 13 .
[Li 2019] Li, C.Y.; de Veer, S.J.; Law, R.H.P.; Whisstock, J.C.; Craik, D.J.; Swedberg, J.E. Characterising the subsite specificity of urokinase-type plasminogen activator and tissue-type plasminogen activator using a sequence-defined peptide aldehyde library (2019), ChemBioChem, 20, 46-50 .
[Heid 2017] Heid, S.; Unterweger, H.; Tietze, R.; Friedrich, R.; Weigel, B.; Cicha, I.; Eberbeck, D.; Boccaccini, A.; Alexiou, C.; Lyer, S. Synthesis and characterization of tissue plasminogen activator - functionalized superparamagnetic iron oxide nanoparticles for targeted fibrin clot dissolution (2017), Int. J. Mol. Sci., 18, E1837 .
[Gong 2015] Gong, L.; Liu, M.; Zeng, T.; Shi, X.; Yuan, C.; Andreasen, P.A.; Huang, M. Crystal structure of the Michaelis complex between tissue-type plasminogen activator and plasminogen activators inhibitor-1 (2015), J. Biol. Chem., 290, 25795-25804 .
[Abdoli Nasab 2016] Abdoli Nasab, M.; Jalali Javaran, M.; Cusido, R.M.; Palazon, J. Purification of recombinant tissue plasminogen activator (rtPA) protein from transplastomic tobacco plants (2016), Plant Physiol. Biochem., 108, 139-144 .
[Nabiabad 2018] Nabiabad, H.S.; Piri, K.; Amini, M. Expression of active chimeric-tissue plasminogen activator in tobacco hairy roots, identification of a DNA aptamer and purification by aptamer functionalized-MWCNTs chromatography (2018), Protein Expr. Purif., 152, 137-145 .